# ROBO1
Organism: Homo sapiens

Complexes listed under this subunit:
1. SLIT2, ROBO1 [PDB; PDB:2v9t]
2. ROBO1 x2 [PDB; PDB:3wih, PDB:6a79, PDB:6a78]